Type: synthetic organic

Targets:
CB1 receptor [CNR1] (antagonist, selective; pIC50 8.1; human; PMID 20652930, 38043690)
CB1 receptor [CNR1] (antagonist, inverse agonist; pIC50 7.6; human; PMID 38043690)
CB2 receptor [CNR2] (antagonist; pIC50 6.2; human; PMID 20652930)

Ligand: TM38837